SARS-CoV-2: Understanding the Transcriptional Regulation of ACE2 and TMPRSS2 and the Role of Single Nucleotide Polymorphism (SNP) at Codon 72 of p53 in the Innate Immune Response against Virus Infection
SARS-CoV-2: Understanding the Transcriptional Regulation of ACE2 and TMPRSS2 and the Role of Single Nucleotide Polymorphism (SNP) at Codon 72 of p53 in the Innate Immune Response against Virus Infection. Niraj Lodhi, et al. Int J Mol Sci. 2021 Aug;22(16):8660. PMC8395432, F2

Binding sites of PARP1 on promoter or downstream regions of different immune-regulatory genes. PARP1 binds to TMPRSS2, IFNβ, and JAK/STAT pathway genes either upstream or downstream to TSS. These PARP1 binding sites were reported by Lodhi et al. 2014 [] and derived from their ChIP-seq data. Chromosome numbers and PARP1 binding locations are indicated in each figure. (A). PARP1 binds to about 7.7 kb upstream to TSS of TMPRSS2. (B). PARP1 binds just 182 bp downstream to TSS IFNβ promoter. (C). PARP1 binding to STAT1 promoter in the upstream region at 279 bp; it is not known how PARP1 is involved in the transcription regulation of this gene. (D). There is a PARP1 binding site in the upstream region around 1.5 kb promoter of STAT2. (E). Using www.interferome.org, we generated transcription binding sites in the promoter region of TMPRSS2, which has been developed using interferome (www.interferome.org). The location of transcription factors on each of the genes from the region spanning −1500 bp to +500 bp from the start site. Each coloured box represents a specific transcription factor, the key for which is provided below the graphic. TRANSFAC* predicted a match between the transcription factor and its predicted binding []. (F). Induced enzymatic activity of PARP1 auto-poly(ADP-ribosyl)ates, subsequently followed by SARS-CoV-2 infection. Virus internalization through ACE2 receptors and priming of viral S protein by residual TMPRSS2. TLR3/7 recognizes the PAMPs and induces the type I IFN pathway, which leads to the production of iNOS and, therefore, NO. Increase of NO creates ROS in cells, which causes DNA damage and a reason for PARP1 activation. Auto-poly(ADP-ribosyl)ated PARP1 moves away from the binding site, and it may increase the transcription of TMPRSS2, hence facilitating virus entry.

Automatic matches of the figure's words to Homo sapiens gene names (unchecked): PARP1, RP1, TMPRSS2
